Negative epigenetic regulation of rRNA expression

Organism: Homo sapiens
Source: Reactome R-HSA-5250941; GO: negative regulation of gene expression, epigenetic (GO:0045814)

Transcription of rRNA genes is controlled by epigenetic activation and repression (reviewed in McStay and Grummt 2008, Goodfellow and Zomerdijk 2012, Grummt and Langst 2013). About half of the roughly 400 rRNA genes are expressed and these have the modifications of active chromatin: unmethylated DNA and acetylated histones. Repressed genes generally have methylated DNA and histone H3 methylated at lysine-9. Regulators of repression include the eNoSC complex, SIRT1, and the NoRC complex.
SIRT1 negatively regulates rRNA expression as a subunit of the eNoSC complex, which deacetylates histone H3 and dimethylates lysine-9 of histone H3 (H3K9me2).
NoRC negatively regulates rRNA expression by shifting a nucleosome near the start of rRNA transcription into a more repressive location and recruiting Histone Deacetylase 1 and 2 (HDAC1, HDAC2) and DNA Methyltransferase 1 and 3b (DNMT1, DNMT3b).
References, PMID: 23150253, 23063748, 18616426

Parent pathway: Epigenetic regulation of gene expression
Child pathways:
- NoRC negatively regulates rRNA expression
- SIRT1 negatively regulates rRNA expression

Members (sub-pathways included) (82): ARID4B, BAZ2A, CCNH, CDK7, DNMT1, DNMT3B, ENSG00000266658, ERCC2, ERCC3, GTF2H1, GTF2H2, GTF2H3, GTF2H4, GTF2H5, H2AB1, H2AC14, H2AC18, H2AC20, H2AC4, H2AC6, H2AC7, H2AJ, H2AX, H2AZ2, H2BC1, H2BC11, H2BC12, H2BC12L, H2BC13, H2BC14, H2BC15, H2BC17, H2BC21, H2BC26, H2BC3, H2BC4, H2BC5, H2BC9, H3-3A, H3C1, H3C15, H4C1, HDAC1, HDAC2, J01866, M11167, MBD2, MNAT1, POLR1A, POLR1B, POLR1C, POLR1D, POLR1E, POLR1F, POLR1G, POLR1H, POLR2E, POLR2F, POLR2H, POLR2K, POLR2L, RRP8, SAP130, SAP18, SAP30, SAP30BP, SAP30L, SIN3A, SIN3B, SIRT1, SMARCA5, SUDS3, SUV39H1, TAF1A, TAF1B, TAF1C, TAF1D, TBP, TTF1, U13369, UBTF, V00589